Organism: Homo sapiens
Source: DisGeNet, disease

Members (6):
- AXL, EED, NF1, NF2, SUZ12, WT1

Category: Neurilemmoma